Pathway figure: KNAT1, KNAT2 and KNAT6 act downstream in the IDA-HAE/HSL2 signaling pathway to regulate floral organ abscission
Paper: KNAT1, KNAT2 and KNAT6 act downstream in the IDA-HAE/HSL2 signaling pathway to regulate floral organ abscission. Melinka A. Butenko, et al. Plant Signal Behav. 2012 Jan 1;7(1):135-138. PMC3357354, F2

Caption: Figure 2. Model of IDA signaling. A mature posttranslational modified IDA peptide consisting of the EPIP, or part of the EPIP, domain may bind the extracellular LRRs of a HAE homodimer, a HSL2 homodimer, or a HAE-HSL2 heterodimer and cause autophosphorylation (P) of the kinase receptor domains. The signal from IDA-HAE/HSL2 is suggested to be transduced via a phosphorelay involving MKK4, MKK5, MPK3 and MPK6. Genetic evidence suggests that BP/KNAT1 acts as a negative downstream component of this signaling pathway by inhibiting cell separation and the expression of KNAT2 and KNAT6. Upon activation of the IDA signaling pathway, the BP/KNAT1 restriction of KNAT2 and KNAT6 is elevated, and these transcription factors can act as positive regulators of floral organ separation by positively regulating genes promoting AZ cell separation. In addition, BP/KNAT1 is a positive regulator of EVR, which influences cell separation by a separate parallel pathway.
